MNXR144781: generic acyl acp of lps assembly

Reaction: 50 generic acyl-acp for lipopolysaccharides = 5 cis-octadec-9-enoyl-acp + 5 octadenoyl-acp + 31 Dodecanoyl-ACP + 9 palmitoyl-[acyl-carrier protein]
Not balanced or not checked.
Compounds:
- generic acyl-acp for lipopolysaccharides (MNXM11660; seedM:cpd16595)
- cis-octadec-9-enoyl-acp (MNXM6218; seedM:cpd16636)
- octadenoyl-acp (MNXM6365; seedM:cpd16629)
- Dodecanoyl-ACP (MNXM726235; seedM:cpd11468)
- palmitoyl-[acyl-carrier protein] (MNXM728536; chebi:5697), C16H31OS*, charge 0, SMILES [*]SC(=O)CCCCCCCCCCCCCCC

The same reaction in each source database:
- ModelSEED rxn12331 (generic acyl acp of lps assembly; ACYL-ACP_LPS-ASSEMBLY-RXN): 0.62 Dodecanoyl-ACP + 0.18 hexadecanoyl-acp + 0.1 octadenoyl-acp + 0.1 cis-octadec-9-enoyl-acp = generic acyl-acp for lipopolysaccharides
